Anhydroglycinol
KEGG compound C10200
Also called: 3,9-Dihydroxypterocarpen

Properties
  Formula: C15H10O4
  Exact mass: 254.0579
  Mol weight: 254.24

Reactions
  Daidzein <=> Anhydroglycinol (R07725)
  Anhydroglycinol <=> Coumestrol (R07726)

Pathways
  Isoflavonoid biosynthesis (map00943)
  Biosynthesis of secondary metabolites (map01110)

Classification
  Lipids > PK  Polyketides > PK12 Flavonoids > PK1207 Pterocarpans
  Phytochemical compounds > Flavonoids > Isoflavonoids > Pterocarpans

Cross-references
  CAS: 67685-22-7
  PubChem: 12386
  ChEBI: 2727
  LIPIDMAPS: LMPK12070149
  KNApSAcK: C00002508
  J-GLOBAL: J1.174.672A
